# 6-phosphofructokinase, M2L2 heterotetramer
Organism: Rattus norvegicus
Complex Portal accession: CPX-2059
Also called: PFK; PFK-M2L2; 6-phosphofructokinase; phosphofructokinase; phosphohexokinase; 6PF-1-K; Pfk-1
Assembly: Heterotetramer

Catalyzes the phosphorylation of fructose 6-phosphate to fructose 1,6-bisphosphate in the presence of MgATP, the first irreversible step for glycolysis. Present in the erythrocyte.

Gene Ontology: 6-phosphofructokinase complex (GO:0005945); 6-phosphofructokinase activity (GO:0003872); glycolysis (GO:0006096)

Components:
1. Pfkl (ATP-dependent 6-phosphofructokinase, liver type, UniProt P30835), 2 copies
2. Pfkm (ATP-dependent 6-phosphofructokinase, muscle type, UniProt P47858), 2 copies

EC: 2.7.1.11
Evidence: biological system reconstruction evidence based on orthology evidence used in manual assertion (ECO:0005544)
References: PMID 11949936